The Ligand-gated Pi-stacked Synthetic Ion Channel (LP-SIC) Family (TC 1.D.101)

Transporter Classification Database family. Class 1: Channels/Pores; subclass 1.D: Non-Ribosomally Synthesized Channels.

The Ligand-gated Pi-stacked Synthetic Ion Channel (LP-SIC) Family

Supramolecular pi-stack architecture is fundamental in DNA chemistry but absent in biological and synthetic ion channels and pores. Talukdar et al. 2005 characterized a novel rigid-rod pi-stack architecture, introduced to create synthetic ion channels with characteristics that are at the forefront of rational design, that is, ligand gating by a conformational change of the functional supramolecule. The intercalation of electron-rich aromatics is designed to untwist inactive electron-poor helical pi-stacks without internal space into open barrel-stave ion channels. Conductance experiments in planar lipid bilayers corroborate results from spherical bilayers and molecular modeling. Highly cooperative and highly selective ligand gating produces small, long-lived, weakly anion selective, ohmic ion channels. Structural studies conducted under conditions relevant to function provided experimental support for a helix-barrel transition as the origin of ligand gating. Control experiments demonstrated that minor structural changes leading to internal decrowding suffice to cleanly annihilate chiral self-organization and function.

Sakai et al. 2006 pointed out the central role of the exciton chirality method to gain insights into the structural basis of the ligand gating of synthetic ion channels. Ligand gating was achieved with an equally unprecedented transmembrane rigid-rod pi-stack architecture that is designed to adopt a closed conformation with helically stacked naphthalenediimide (NDI) acceptors. The intercalation of the complementary electron-rich dialkoxynaphthalene ligands then stimulated the untwisting of the closed pi-helices into hollow barrel-stave supramolecules. During this helix-barrel transition, the angle between the transition moments of the exciton-coupled NDI chromophores decreases toward zero. The corresponding disappearance of the split CD provides, according to the exciton chirality method, the otherwise elusive experimental support that ligand-gated ion channel formation really occurs by this rationally designed helix-barrel transition.